GSTP1
Organism: Homo sapiens
Identifier: P09211
Protein name: Glutathione S-transferase P

Regulation collected from pathway and interaction resources:
- MAPK8 (Mitogen-activated protein kinase 8) acts on GSTP1 [BioGRID, HINT, HPRD, Lit-BM-17, PhosphoPoint; PMID 35027562, 11279197, 26429914, 12646564, 16636664, 25241761]
- EGFR (Epidermal growth factor receptor) activates GSTP1 [HINT, PhosphoSite, RLIMS-P, SIGNOR, Sparser, dbPTM, iPTMnet; PMID 19254954, 26429914]
- PRKCH (Protein kinase C eta type) activates GSTP1 [HPRD, PhosphoSite, SIGNOR, iPTMnet; PMID 15604283, 29520271]
- PRKCH (PRKCH upstream open reading frame 2) activates GSTP1 [HPRD, PhosphoSite, SIGNOR, iPTMnet; PMID 15604283, 29520271]
- CUL1+RBX1+SKP1 complex inhibits GSTP1 [SIGNOR; PMID 31024008]
- FBXO8 (F-box only protein 8) inhibits GSTP1 [SIGNOR; PMID 31024008]
- PRKCA (Protein kinase C alpha type) activates GSTP1 [PhosphoSite, SIGNOR, iPTMnet; PMID 15604283]
- PRKCB (Protein kinase C beta type) activates GSTP1 [SIGNOR; PMID 15604283]
- PRKCE (Protein kinase C epsilon type) activates GSTP1 [SIGNOR; PMID 15604283]
- PRKCG (Protein kinase C gamma type) activates GSTP1 [SIGNOR; PMID 15604283]
- PRKCZ (Protein kinase C zeta type) activates GSTP1 [SIGNOR; PMID 15604283]
- Signalling regulators without a cited paper, each acts on GSTP1: PRKACA [iPTMnet]
- Signalling regulators without a cited paper, each activates GSTP1: TP53 [Wang]
- SP1 (Transcription factor Sp1) induces transcription of GSTP1 [ExTRI, TFactS, TRRD, TRRUST, DoRothEA confidence A; PMID 11481261, 11606500, 11960994, 11967987, 12502798, 19856314, 22425687, 22580340, 8557630]
- NFE2L2 (Nuclear factor erythroid 2-related factor 2) induces transcription of GSTP1 [ExTRI, GEREDB, HOCOMOCO, JASPAR, KEGG, DoRothEA confidence C; PMID 12023900, 14960151, 16407263, 17449203, 18039655, 18081878, 19282378, 22676582]
- FOSB+JUN complex induces transcription of GSTP1 [ExTRI, NTNU.Curated, TRRUST; PMID 11606500, 22676582, 8206948, 8702826, 9107087]
- FOSB+JUNB complex induces transcription of GSTP1 [ExTRI, NTNU.Curated, TRRUST; PMID 11606500, 22676582, 8206948, 8702826, 9107087]
- FOSB+JUND complex induces transcription of GSTP1 [ExTRI, NTNU.Curated, TRRUST; PMID 11606500, 22676582, 8206948, 8702826, 9107087]
- FOSL1+JUN complex induces transcription of GSTP1 [ExTRI, NTNU.Curated, TRRUST; PMID 11606500, 22676582, 8206948, 8702826, 9107087]
- FOSL1+JUNB complex induces transcription of GSTP1 [ExTRI, NTNU.Curated, TRRUST; PMID 11606500, 22676582, 8206948, 8702826, 9107087]
- FOSL1+JUND complex induces transcription of GSTP1 [ExTRI, NTNU.Curated, TRRUST; PMID 11606500, 22676582, 8206948, 8702826, 9107087]
- FOSL2+JUN complex induces transcription of GSTP1 [ExTRI, NTNU.Curated, TRRUST; PMID 11606500, 22676582, 8206948, 8702826, 9107087]
- FOSL2+JUNB complex induces transcription of GSTP1 [ExTRI, NTNU.Curated, TRRUST; PMID 11606500, 22676582, 8206948, 8702826, 9107087]
- FOSL2+JUND complex induces transcription of GSTP1 [ExTRI, NTNU.Curated, TRRUST; PMID 11606500, 22676582, 8206948, 8702826, 9107087]
- FOS+JUN complex induces transcription of GSTP1 [ExTRI, NTNU.Curated, TRRUST; PMID 11606500, 22676582, 8206948, 8702826, 9107087]
- FOS+JUNB complex induces transcription of GSTP1 [ExTRI, NTNU.Curated, TRRUST; PMID 11606500, 22676582, 8206948, 8702826, 9107087]
- FOS+JUND complex induces transcription of GSTP1 [ExTRI, NTNU.Curated, TRRUST; PMID 11606500, 22676582, 8206948, 8702826, 9107087]
- JUN complex induces transcription of GSTP1 [ExTRI, NTNU.Curated, TRRUST; PMID 11606500, 22676582, 8206948, 8702826, 9107087]
- JUNB complex induces transcription of GSTP1 [ExTRI, NTNU.Curated, TRRUST; PMID 11606500, 22676582, 8206948, 8702826, 9107087]
- JUNB+JUND complex induces transcription of GSTP1 [ExTRI, NTNU.Curated, TRRUST; PMID 11606500, 22676582, 8206948, 8702826, 9107087]
- JUND complex induces transcription of GSTP1 [ExTRI, NTNU.Curated, TRRUST; PMID 11606500, 22676582, 8206948, 8702826, 9107087]
- JUN+JUNB complex induces transcription of GSTP1 [ExTRI, NTNU.Curated, TRRUST; PMID 11606500, 22676582, 8206948, 8702826, 9107087]
- JUN+JUND complex induces transcription of GSTP1 [ExTRI, NTNU.Curated, TRRUST; PMID 11606500, 22676582, 8206948, 8702826, 9107087]
- MBD2 (Methyl-CpG-binding domain protein 2) represses transcription of GSTP1 [ExTRI, TRRUST, DoRothEA confidence D; PMID 11406558, 11960994, 12543808, 19856314]
- CEBPA (CCAAT/enhancer-binding protein alpha) represses transcription of GSTP1 [ExTRI, GEREDB, NTNU.Curated, PAZAR, DoRothEA confidence D; PMID 16407263, 17434454, 8537397]
- FOS (Protein c-Fos) induces transcription of GSTP1 [ExTRI, PAZAR, RegNetwork, TRED, TRRUST, DoRothEA confidence A; PMID 2112105, 8206948, 8702826]
- JUN (Transcription factor Jun) induces transcription of GSTP1 [ExTRI, NTNU.Curated, TRRUST, DoRothEA confidence D; PMID 2112105, 8206948, 8702826]
- NFKB1 complex induces transcription of GSTP1 [ExTRI, TRRUST; PMID 15013838, 16023107]
- NFKB1+NFKB2 complex induces transcription of GSTP1 [ExTRI, TRRUST; PMID 15013838, 16023107]
- NFKB1+REL complex induces transcription of GSTP1 [ExTRI, TRRUST; PMID 15013838, 16023107]
- NFKB1+RELA complex induces transcription of GSTP1 [ExTRI, TRRUST; PMID 15013838, 16023107]
- NFKB1+RELB complex induces transcription of GSTP1 [ExTRI, TRRUST; PMID 15013838, 16023107]
- NFKB2 complex induces transcription of GSTP1 [ExTRI, TRRUST; PMID 15013838, 16023107]
- NFKB2+REL complex induces transcription of GSTP1 [ExTRI, TRRUST; PMID 15013838, 16023107]
- NFKB2+RELA complex induces transcription of GSTP1 [ExTRI, TRRUST; PMID 15013838, 16023107]
- NFKB2+RELB complex induces transcription of GSTP1 [ExTRI, TRRUST; PMID 15013838, 16023107]
- REL complex induces transcription of GSTP1 [ExTRI, TRRUST; PMID 15013838, 16023107]
- RELA complex induces transcription of GSTP1 [ExTRI, TRRUST; PMID 15013838, 16023107]
- RELA+RELB complex induces transcription of GSTP1 [ExTRI, TRRUST; PMID 15013838, 16023107]
- RELB complex induces transcription of GSTP1 [ExTRI, TRRUST; PMID 15013838, 16023107]
- REL+RELA complex induces transcription of GSTP1 [ExTRI, TRRUST; PMID 15013838, 16023107]
- REL+RELB complex induces transcription of GSTP1 [ExTRI, TRRUST; PMID 15013838, 16023107]
- CDX2 (Homeobox protein CDX-2) induces transcription of GSTP1 [ExTRI, NTNU.Curated, TRRUST, DoRothEA confidence D; PMID 22580340]
- CREB1 (Cyclic AMP-responsive element-binding protein 1) induces transcription of GSTP1 [ExTRI, GEREDB, NTNU.Curated, RegNetwork, TRED, DoRothEA confidence D; PMID 12210727]
- GATA1 (Erythroid transcription factor) induces transcription of GSTP1 [ExTRI, NTNU.Curated; PMID 16213016]
- KLF10 (Krueppel-like factor 10) represses transcription of GSTP1 [NTNU.Curated; PMID 12186428]
- KLF4 (Krueppel-like factor 4) represses transcription of GSTP1 [ExTRI, GEREDB, NTNU.Curated; PMID 12186428]
- KLF5 (Krueppel-like factor 5) represses transcription of GSTP1 [ExTRI, GEREDB, NTNU.Curated; PMID 12186428]
- MYC (Myc proto-oncogene protein) induces transcription of GSTP1 [DoRothEA-A, HTRI, HTRIdb, RegNetwork, TRED, DoRothEA confidence A; PMID 12695333]
- NFKB1 (Nuclear factor NF-kappa-B p105 subunit) induces transcription of GSTP1 [RegNetwork, TRED, TRRUST, DoRothEA confidence A; PMID 15013838]
- PPARA (Peroxisome proliferator-activated receptor alpha) represses transcription of GSTP1 [ExTRI, NTNU.Curated; PMID 7585603]
- RELA (Transcription factor p65) induces transcription of GSTP1 [ExTRI, HOCOMOCO, JASPAR, RegNetwork, TRED, TRRUST, DoRothEA confidence A; PMID 15013838]
- TP53 (Cellular tumor antigen p53) induces transcription of GSTP1 [DoRothEA-A, ExTRI, HTRI, HTRIdb, TRRUST, DoRothEA confidence A; PMID 18505928]
- hsa-miR-513a-3p targets the mRNA of GSTP1 [miRTarBase; PMID 22749944]
- Small molecules without a cited paper, each acts on GSTP1: 148124, 2478, 30323, 36314, 3690, 4033, 451668, 460612, 5394, 5453, 5743, 5865, 60838, 6253, 644241, 667490, 6918992, 9444, 9935639 [CancerDrugsDB]
- Phosphorylation at Tyr4 by EGFR [PhosphoSite, RLIMS-P, SIGNOR; PMID 19254954, 26429914]
- Phosphorylation at Tyr8 by EGFR [PhosphoSite, SIGNOR; PMID 19254954]
- Phosphorylation at Ser43 by PRKCB [SIGNOR; PMID 15604283]; PRKCH [HPRD, PhosphoSite, SIGNOR; PMID 15604283]; PRKCH [HPRD, PhosphoSite, SIGNOR; PMID 15604283]; PRKCZ [SIGNOR; PMID 15604283]; PRKCA [SIGNOR; PMID 15604283]; PRKCE [SIGNOR; PMID 15604283]; PRKCG [SIGNOR; PMID 15604283]
- Phosphorylation at Ser185 by PRKCB [SIGNOR; PMID 15604283]; PRKCH [PhosphoSite, SIGNOR; PMID 15604283]; PRKCH [PhosphoSite, SIGNOR; PMID 15604283]; PRKCZ [SIGNOR; PMID 15604283]; PRKCA [PhosphoSite, SIGNOR; PMID 15604283]; PRKCE [SIGNOR; PMID 15604283]; PRKCG [SIGNOR; PMID 15604283]; PRKACA [PhosphoSite]
- Phosphorylation at Tyr199 by EGFR [PhosphoSite, RLIMS-P, SIGNOR, Sparser, dbPTM; PMID 19254954, 26429914]
- Binding partners, no direction known: APPBP2 [HuRI, IntAct; PMID 25416956, 32296183]; FANCC [HINT, HPRD, Lit-BM-17; PMID 11433346, 14499622]; GSTP1 [BioGRID, HINT, HPRD, Lit-BM-17; PMID 9398518, 10441116, 10452896, 10970734, 12414796, 12473455, 12937169, 1522586, 16195232, 16401067, 16597834, 18177897, 18511072, 19396894, 19780048, 19808963, 20540076, 27684484, 27872191, 28848941, 33087132, 35344726, 9012673, 9166793, 9245401, 9351803, 9426214, 9665696]; KRT31 [HuRI, IntAct; PMID 25416956, 32296183]; KRTAP10-7 [HuRI, IntAct; PMID 25416956, 32296183]; PNO1 [HPRD, SPIKE; PMID 16169070]; PTN [HPRD, SPIKE; PMID 16169070, 16713569]

Intercellular roles and location: extracellular, intracellular